Network: Autophagy-vesicle nucleation/elongation/maturation, mTORC1-PI3KC3-C1
KEGG network element N00155, Homo sapiens
Type: Reference

## Definition
mTORC1 -> ULK1_complex -> PI3KC3-C1

## Steps
Step 1: mTORC1 (MTOR+RPTOR+AKT1S1+DEPTOR+MLST8+TELO2+TTI1) activates ULK1_complex (ULK1+RB1CC1+ATG101+ATG13).
Step 2: ULK1_complex activates PI3KC3-C1 (BECN1+PIK3C3+PIK3R4+ATG14+NRBF2).

## Genes
* MTOR; mechanistic target of rapamycin kinase (GeneID 2475)
* RPTOR; regulatory associated protein of MTOR complex 1 (GeneID 57521)
* AKT1S1; AKT1 substrate 1 (GeneID 84335)
* DEPTOR; DEP domain containing MTOR interacting protein (GeneID 64798)
* MLST8; MTOR associated protein, LST8 homolog (GeneID 64223)
* TELO2; telomere maintenance 2 (GeneID 9894)
* TTI1; TELO2 interacting protein 1 (GeneID 9675)
* ULK1; unc-51 like autophagy activating kinase 1 (GeneID 8408)
* RB1CC1; RB1 inducible coiled-coil 1 (GeneID 9821)
* ATG101; autophagy related 101 (GeneID 60673)
* ATG13; autophagy related 13 (GeneID 9776)
* BECN1; beclin 1 (GeneID 8678)
* PIK3C3; phosphatidylinositol 3-kinase catalytic subunit type 3 (GeneID 5289)
* PIK3R4; phosphoinositide-3-kinase regulatory subunit 4 (GeneID 30849)
* ATG14; autophagy related 14 (GeneID 22863)
* NRBF2; nuclear receptor binding factor 2 (GeneID 29982)

## Network maps
* Autophagy (nt06532)
* Huntington disease (nt06461)
* Spinocerebellar ataxia (nt06462)
* Pathways of neurodegeneration (nt06466)
* Kaposi sarcoma-associated herpesvirus (KSHV) (nt06164)

## Pathways
* Autophagy - animal (hsa04140)

## References
* Kim KH and Lee MS. Autophagy--a key player in cellular and body metabolism. Nat Rev Endocrinol 10:322-37 (2014) doi:10.1038/nrendo.2014.35
* Russell RC et al. Autophagy regulation by nutrient signaling. Cell Res 24:42-57 (2014) doi:10.1038/cr.2013.166
